Compound: Diclofenac
KEGG compound C01690

[Properties]
Formula: C14H11Cl2NO2
Exact mass: 295.0167
Mol weight: 296.14

[Comment]
Same as: D07816

[Cross-references]
CAS: 15307-86-5
PubChem: 4831
PDB-CCD: DIF[PDBj]
NIKKAJI: J8.557J
